Alcohol Related Neurodevelopmental Disorder
Organism: Homo sapiens
Source: DisGeNet, disease

Members (3):
1. BPIFA1, CAT, NOS1